LPAR4, lysophosphatidic acid receptor 4 (Macaca mulatta)

Lipid-related gene in the LIPID MAPS Proteome Database (LMP014315). Gene ID 707170. UniProt F7B7B1.

Synonyms: GPR23;
Alternate names: lysophosphatidic acid receptor 4; G protein-coupled receptor 23;
Map Location: chromosome:X
KEGG pathways: Neuroactive ligand-receptor interaction; PI3K-Akt signaling pathway; Rap1 signaling pathway
GO function: G-protein coupled receptor activity (IEA)
GO component: integral component of membrane (IEA)
Domains: G protein-coupled receptor, rhodopsin-like; GPCR, rhodopsin-like, 7TM